Type: protein
Organism: Homo sapiens

Targets:
- [this protein] up-regulates Apoptosis (phenotype) (indirect). PMID 30283340
- [this protein] up-regulates the activity of CASP3 (indirect). PMID 30283340
- [this protein] up-regulates the activity of CASP9 (indirect). PMID 30283340
- [this protein] down-regulates Proliferation (phenotype) (indirect). PMID 30283340
- [this protein] increases the expression of BAX by transcriptional regulation (indirect). PMID 30283340
- [this protein] represses the expression of BCL2 by transcriptional regulation (indirect). PMID 30283340
- [this protein] represses the expression of CCND1 by transcriptional regulation (indirect). PMID 30283340
- [this protein] represses the expression of CCND2 by transcriptional regulation (indirect). PMID 30283340
- [this protein] represses the expression of CCNE1 by transcriptional regulation (indirect). PMID 30283340
- [this protein] represses the expression of CCNE2 by transcriptional regulation (indirect). PMID 30283340

Regulator: MYCT1
Identifier: Q8N699
Protein name: Myc target protein 1